mRNA 3'-end processing

Organism: Homo sapiens
Source: Reactome R-HSA-72187; GO: mRNA 3'-end processing (GO:0031124)

Parent pathway: Processing of Capped Intron-Containing Pre-mRNA
Sub-pathways:
- mRNA Polyadenylation

The 3' ends of eukaryotic mRNAs are generated by posttranscriptional processing of an extended primary transcript. For almost all RNAs, 3'-end processing consists of two steps: (i) the mRNA is first cleaved at a particular phosphodiester bond downstream of the coding sequence, (ii) the upstream fragment then receives a poly(A) tail of approximately 250 adenylate residues, whereas the downstream fragment is degraded. The two partial reactions are coupled so that reaction intermediates are usually undetectable. While 3' processing can be studied as an isolated event in vitro, it appears to be connected to transcription, splicing, and transcription termination in vivo.
The only known exception to the rule of cleavage followed by polyadenylation are the major histone mRNAs, which are cleaved but not polyadenylated.
Evidence (PubMed): 10357856, 11909521, 2408761, 10371034

Steps:

(1) TREX complex binds spliced, capped mRNA:CBC:EJC cotranscriptionally
The THO subcomplex of the TREX complex initially interacts with the serine-2,5 phosphorylated C-terminal domain of RNA polymerase II (Strasser et al. 2002, Inferred from yeast in Meinel et al. 2013) then with CBP80 of the cap binding complex (Cheng et al. 2006, Dufu et al. 2010, Chi et al. 2013). A TREX complex binds spliced mRNA near the cap during transcription (Cheng et al. 2006). Recruitment is dependent on splicing of the mRNA (Masuda et al. 2005). THO/TREX is required for efficient mRNP biogenesis and export (reviewed in Luna et al 2012). In yeast, components of the THO/TREX complex also affect transcription and 3' processing of mRNA, (Rondon et al. 2003, Rougemaille et al. 2008, Johnson et al. 2011, reviewed in Katahira 2015), however the human TREX complex does not appear to affect transcription (Masuda et al. 2005). The AREX complex, which contains DDX39A (UHR49) rather than DDX39B (UAP56) appears to perform the same function as TREX in mRNA export, but acts on a different subset of mRNAs (Yamazaki et al. 2010).
Inputs: CHTOP + SARNP + THO complex + Spliced mRNP + ZC3H11A + POLDIP3 + DDX39A,B + ATP + ALYREF, FYTTD1, LUZP4
Outputs: Spliced mRNA:CBC:EJC:TREX
Takes place in: nucleoplasm
Where:
  THO complex = complex of THOC6, THOC2, THOC3, THOC5, THOC1, THOC7
  Spliced mRNP = complex of SRSF1, SRSF2, CDC40, SRSF5, DHX38, polyadenylated mRNA with spliced exons, U2AF1,U2AF1L4, SRSF6, Cleavage and Polyadenylation Complex, SRSF4, SRSF3, U2AF2, SRSF9, hTra2, hSLU7, EJC, Cap Binding Complex (CBC), SRSF11, SRSF7
  U2AF1,U2AF1L4 = any of U2AF1, U2AF1L4
  Cleavage and Polyadenylation Complex = complex of PAPOLA, PABPN1, CF I, CSTF hexamer, Cleavage and polyadenylation specificity factor, CF II
  CF I = complex of CPSF6-1, NUDT21, CPSF7, CPSF6-2
  CSTF hexamer = complex of 2 CSTF heterotrimer
  CSTF heterotrimer = complex of CSTF3, CSTF2,CSTF2T, CSTF1
  CSTF2,CSTF2T = any of CSTF2, CSTF2T
  Cleavage and polyadenylation specificity factor = complex of WDR33, CPSF3, FIP1L1, CPSF1, SYMPK, CPSF4, CPSF2
  CF II = complex of CLP1, PCF11
  EJC = complex of Core EJC, ALYREF, RNPS1, UPF3B, SRRM1
  Core EJC = complex of Magoh-Y14 complex, CASC3, EIF4A3(1-411)
  Magoh-Y14 complex = complex of RBM8A, MAGOH,MAGOHB
  MAGOH,MAGOHB = any of magoh, MAGOHB
  Cap Binding Complex (CBC) = complex of NCBP2, NCBP1
  DDX39A,B = any of DDX39A, DDX39B
  ALYREF, FYTTD1, LUZP4 = any of ALYREF, FYTTD1, LUZP4
  Spliced mRNA:CBC:EJC:TREX = complex of SRSF1, SRSF2, CDC40, SRSF5, DHX38, polyadenylated mRNA with spliced exons, TREX (DDX39B:ATP), U2AF1,U2AF1L4, SRSF6, SRSF4, SRSF3, U2AF2, SRSF9, hTra2, hSLU7, EJC, Cap Binding Complex (CBC), SRSF11, SRSF7
  TREX (DDX39B:ATP) = complex of SARNP, CHTOP, THO complex, ZC3H11A, POLDIP3, UAP56:ATP, ALYREF, FYTTD1, LUZP4
  UAP56:ATP = complex of DDX39A,B, ATP
Evidence (PubMed): 22207203, 18957205, 23299939, 22928037, 21947206, 12871933, 20844015, 23222130, 24244187, 19836239, 15998806, 25662211, 18411249, 25836925, 20573985, 11979277, 17984224, 17190602
Follows, from another pathway: Spliceosomal P complex dissociates yielding the intron-containing complex (ILS) and the spliced mRNP (new) (in pre-mRNA splicing)
Leads on, in another pathway, to: Recruitment of TAP to the EJC (in Transport of Mature mRNA derived from an Intron-Containing Transcript)

Participating genes (sub-pathways included) (154): ALYREF, CASC3, CCAR1, CDC40, CHERP, CHTOP, CLP1, CPSF1, CPSF2, CPSF3, CPSF4, CPSF6, CPSF7, CSTF1, CSTF2, CSTF2T, CSTF3, DDX39A, DDX39B, DDX42, DDX46, DDX5, DHX15, DHX38, DHX9, DNAJC8, EIF4A3, FIP1L1, FUS, FYTTD1, GTF2F1, GTF2F2, HNRNPA1, HNRNPA2B1, HNRNPA3, HNRNPC, HNRNPD, HNRNPF, HNRNPH1, HNRNPH2, HNRNPK, HNRNPL, HNRNPM, HNRNPR, HNRNPU, HTATSF1, LUZP4, MAGOH, MAGOHB, NCBP1, NCBP2, NUDT21, PABPN1, PAPOLA, PAPOLG, PCBP1, PCBP2, PCF11, PHF5A, POLDIP3, POLR2A, POLR2B, POLR2C, POLR2D, POLR2E, POLR2F, POLR2G, POLR2H, POLR2I, POLR2J, POLR2K, POLR2L, PPP1CA, PPP1CB, PPP1R10, PPP1R8, PRPF40A, PTBP1, PUF60, RBBP6, RBM10, RBM17, RBM25, RBM39, RBM5, RBM8A, RBMX, RNPS1, RPS27A, SARNP, SF3A1, SF3A2, SF3A3, SF3B1, SF3B2, SF3B3, SF3B4, SF3B5, SF3B6, SLU7, SMNDC1, SNRNP70, SNRPA, SNRPA1, SNRPB, SNRPB2, SNRPC, SNRPD1, SNRPD2, SNRPD3, SNRPE, SNRPF, SNRPG, SNRPN, SRRM1, SRRM2, SRRT, SRSF1, SRSF10, SRSF11, SRSF12, SRSF2, SRSF3, SRSF4, SRSF5, SRSF6, SRSF7, SRSF8, SRSF9, SUGP1, SYMPK, TCERG1, THOC1, THOC2, THOC3, THOC5, THOC6, THOC7, TRA2B, TUT1, U2AF1, U2AF1L4, U2AF2, U2SURP, UBA52, UBB, UBC, UPF3B, V00590, WDR33, X59360, XRN2, YBX1, ZC3H11A